A glycan

## Properties
  Composition: (Gal)1 (GalA)1 (Glc)1 (GlcNAc)2 (*)2

The glycan described above: (Gal)1 (GalA)1 (Glc)1 (GlcNAc)2 (*)2
KEGG glycan G11254

## Cross-references
  GlyTouCan: G77463KG
  JCGGDB: JCGG-STR016451

## References
  Katzenellenbogen E et al. Structure of the O-specific polysaccharide of Hafnia alvei PCM 1196. Carbohydr Res 330:523-8 (2001) PMID:11269405
